RBP3: innate immunity interactions
Curated in InnateDB. Organism: Homo sapiens.

RBP3 interacts with ZNF239 (physical association; RBP3 dna). electrophoretic mobility supershift assay, epithelial cell, cervical cancer cell line, PMID 19490114